EC 2.3.2.26: HECT-type E3 ubiquitin transferase (BRENDA) (part 1 of 2)
Reaction: S-ubiquitinyl-[E2 ubiquitin-conjugating enzyme]-L-cysteine + [acceptor protein]-L-lysine = [E2 ubiquitin-conjugating enzyme]-L-cysteine + N6-ubiquitinyl-[acceptor protein]-L-lysine
Class: Transferases > Acyltransferases > Aminoacyltransferases
Synonyms: AIP2, AIP4, atrophin-1 interacting protein 2, E3 ligase, E3 ubiquitin-protein ligase NEDD4, E6-AP, E6AP, ETC-1, HECT domain E3 ubiquitin ligase, HECT ligase, HECT-domain ubiquitin ligase, HECT-type E3 ligase, HECT-type ubiquitin E3 ligase, HECTD3, HECTWWP2, Herc4, Itch, Nedd4, Nedd4 HECT, Nedd4-1, Nedd4L, NEDL1, NleL, RSP5, Smurf1, TRIP12, Ube3C, UBR1, UBR5, UPL3, UPL5, WW domain-containing E3 Ub–protein ligase 2, WWP1, WWP2
MetaCyc pathways: protein ubiquitination

Nuber, U.; Scheffner, M. Identification of determinants in E2 ubiquitin-conjugating enzymes required for hect E3 ubiquitin-protein ligase interaction (1999), J. Biol. Chem., 274, 7576-7582.
Organisms: Homo sapiens, Saccharomyces cerevisiae, Saccharomyces cerevisiae ATCC 204508
Protein: UBE3A (Q05086) (isoform E6-AP) [Homo sapiens]; RSP5 (P39940) (isoform RSP5) [Saccharomyces cerevisiae, Saccharomyces cerevisiae ATCC 204508]
Substrates and products: isoform E6-AP is loaded with ubiquitin by E2 enzyme UbcH5. A region of UbcH5 encompassing the catalytic site cysteine residue is critical for its ability to interact with E6-AP [Homo sapiens]; isoform Rsp5 is loaded with ubiquitin by E2 enzyme UbcH5. A region of UbcH5 encompassing the catalytic site cysteine residue is critical for its ability to interact with RSP5 [Saccharomyces cerevisiae, Saccharomyces cerevisiae ATCC 204508]
Names used: E6-AP [Homo sapiens]; RSP5 [Saccharomyces cerevisiae]

Yu, J.; Lan, J.; Zhu, Y.; Li, X.; Lai, X.; Xue, Y.; Jin, C.; Huang, H. The E3 ubiquitin ligase HECTD3 regulates ubiquitination and degradation of Tara (2008), Biochem. Biophys. Res. Commun., 367, 805-812.
Organisms: Homo sapiens
Protein: HECTD3 (Q5T447)
Substrates and products: [ubiquitin ligase HECTD3]-S-ubiquitin-L-cysteine + [Tara]-L-lysine Tara, Trio-associated repeat on actin, is an interacting partner of guanine nucleotide exchange factors Trio and TRF1. Ubiquitin-protein ligase HECTD3 directly binds Tara in vitro and forms a complex with Tara in vivo. Overexpression of HECTD3 enhances the ubiquitination of Tara in vivo and promotes the turnover of Tara, whereas depletion of HECTD3 by small interfering RNA decreases Tara degradation; products: [ubiquitin ligase HECTD3]-L-cysteine + [Tara]-N6-ubiquitinyl-L-lysine
Function: physiological function depletion of ubiquitin-protein ligase HECTD3 leads to multipolar spindle formation
Names used: HECTD3

Park, Y.; Yoon, S.K.; Yoon, J.B. TRIP12 functions as an E3 ubiquitin ligase of APP-BP1 (2008), Biochem. Biophys. Res. Commun., 374, 294-298.
Organisms: Homo sapiens
Protein: TRIP12 (Q14669)
Substrates and products: [TRIP1-ubiquitin-conjugating enzyme E2]-S-ubiquitin-L-cysteine + [APP-BP1]-L-lysine -> [TRIP12-ubiquitin-conjugating enzyme E2]-L-cysteine + [APP-BP1]-N6-ubiquitinyl-L-lysine (ubiquitin ligase TRIP12 functions as an E3 enzyme of APP-BP1 and additionally requires an E4 activity for polyubiquitination of APP-BP1. APP-BP1 is part of the ubiquitin-like protein NEDD8 activating enzyme. TRIP12 specifically interacts with the APP-BP1 monomer but not with the APP-BP1/Uba3 heterodimer. Overexpression of TRIP12 enhances the degradation of APP-BP1, whereas knockdown of TRIP12 stabilizes it)
Names used: TRIP12

Xia, Z.; Webster, A.; Du, F.; Piatkov, K.; Ghislain, M.; Varshavsky, A. Substrate-binding sites of UBR1, the ubiquitin ligase of the N-end rule pathway (2008), J. Biol. Chem., 283, 24011-24028.
Organisms: Saccharomyces cerevisiae, Saccharomyces cerevisiae ATCC 204508
Protein: UBR1 (P19812) [Saccharomyces cerevisiae, Saccharomyces cerevisiae ATCC 204508]
Substrates and products: the type-1/2 substrate-binding sites of isoform UBR1, are located in the first 700 residues of the 1950-residue enzyme. Type-1 site is specific for basic N-terminal residues Arg, Lys, and His. The type-2 site is specific for bulky hydrophobic N-terminal residues Trp, Phe, Tyr, Leu, and Ile. Isoform UBR1 binds, with a Kd of about 1microM to either type-1 or type-2 N-terminal residues of reporter peptides but does not bind to a stabilizing N-terminal residue such as Gly [Saccharomyces cerevisiae, Saccharomyces cerevisiae ATCC 204508]; UBR1 and CUP9, a transcriptional repressor of peptide import, interact nonspecifically and specific binding which involves, in particular, the binding by cognate dipeptides to theUBR1 type-1/2 substrate-binding sites, can be restored either by a chaperone such as EF1A or through macromolecular crowding [Saccharomyces cerevisiae, Saccharomyces cerevisiae ATCC 204508]
Names used: UBR1 [Saccharomyces cerevisiae]

Li, Y.; Ozaki, T.; Kikuchi, H.; Yamamoto, H.; Ohira, M.; Nakagawara, A. A novel HECT-type E3 ubiquitin protein ligase NEDL1 enhances the p53-mediated apoptotic cell death in its catalytic activity-independent manner (2008), Oncogene, 27, 3700-3709.
Organisms: Homo sapiens
Protein: HECW1 (Q76N89)
Function: physiological function (NEDD4-like ubiquitin protein ligase NEDL1 cooperates with p53 to induce apoptosis. During cisplatin -mediated apoptosis in neuroblastoma SH-SY5Y cells, p53 is induced to accumulate in association with an increase in expression levels of NEDL1. Enforced expression of NEDL1 results in a decrease in number of G418-resistant colonies in SH-SY5Y and U2OS cells bearing wild-type p53, whereas NEDL1 had undetectable effect on p53-deficient H1299 and SAOS-2 cells. Enforced expression of NEDL1 increases the number of U2OS cells with sub-G1 DNA content. NEDL1 binds to the COOH-terminal region of p53 and has an ability to enhance the transcriptional activity of p53. Small interfering RNA-mediated knockdown of the endogenous NEDL1 confers the resistance of U2OS cells to adriamycin. NEDL1 enhances pro-apoptotic activity of p53 in its catalytic activity-independent manner)
Application: medicine (functional interaction of NEDD4-like ubiquitin protein ligase NEDL1 with p53 might contribute to the induction of apoptosis in cancerous cells bearing wild-type p53)
Names used: NEDL1

Chen, A.; Gao, B.; Zhang, J.; McEwen, T.; Ye, S.Q.; Zhang, D.; Fang, D. The HECT-type E3 ubiquitin ligase AIP2 inhibits activation-induced T-cell death by catalyzing EGR2 ubiquitination (2009), Mol. Cell. Biol., 29, 5348-5356.
Organisms: Homo sapiens
Protein: WWP2 (O00308)
Substrates and products: [AIP2-ubiquitin-conjugating enzyme E2]-S-ubiquitin-L-cysteine + [EGR2]-L-lysine -> [AIP2-ubiquitin-conjugating enzyme E2]-L-cysteine + [EGR2]-N6-ubiquitinyl-L-lysine (EGR2, a zinc finger transcription factor that has been found to regulate Fas ligand expression during activation-induced T-cell death)
Function: physiological function (E3 ligase AIP2 positively regulates T-cell activation. Ectopic expression of AIP2 in mouse primary T cells enhances their proliferation and interleukin-2 production by suppressing the apoptosis of T cells. AIP2 interacts with and promotes ubiquitin-mediated degradation of EGR2, a zinc finger transcription factor that has been found to regulate Fas ligand expression during activation-induced T-cell death. Suppression of AIP2 expression by small RNA interference upregulates EGR2, inhibits EGR2 ubiquitination and Fas ligand expression, and enhances the apoptosis of T cells)
Source tissue: HEK-293 cell
Names used: AIP2; WWP2

Lu, K.; Li, P.; Zhang, M.; Xing, G.; Li, X.; Zhou, W.; Bartlam, M.; Zhang, L.; Rao, Z.; He, F. Pivotal role of the C2 domain of the Smurf1 ubiquitin ligase in substrate selection (2011), J. Biol. Chem., 286, 16861-16870.
Organisms: Homo sapiens
Protein: SMURF1 (Q9HCE7) (isoform Smurf1)
Substrates and products: C2 domain of isoform Smurf1 functions in substrate selection
Inhibitors (-): autoinhibition mechanism of domains C2-HECT is not observed in isoform Smurf1
Localisation: membrane (the isoform Smurf1 C2 domain exerts a key role in localization to the plasma membrane. Lysine residues, Lys-28 and Lys-85, within the C2 domain are important for Smurf1 localization at the plasma membrane)
Crystal structure: C2 domain, to 1.96 A resolution. The Smurf1 C2 domain possesses a typical anti-parallel beta-sandwich fold. The Smurf1 C2 domain exerts a key role in localization to the plasma membrane. Lysine residues, Lys-28 and Lys-85, within the C2 domain are important for Smurf1 localization at the plasma membrane, regulation on cell migration, and robust ligase activity toward RhoA, which further supports a Ca2+-independent localization mechanism for Smurf1
Cloning: expression in Escherihia coli
Names used: Smurf1

Lin, D.Y.; Diao, J.; Zhou, D.; Chen, J. Biochemical and structural studies of a HECT-like ubiquitin ligase from Escherichia coli O157:H7 (2011), J. Biol. Chem., 286, 441-449.
Organisms: Escherichia coli
Protein: espX7 (A0A0H3JDV8)
Substrates and products: S-ubiquitinyl-[E2 ubiquitin-conjugating enzyme]-L-cysteine + [ubiquitin]-L-lysine -> [E2 ubiquitin-conjugating enzyme]-L-cysteine + N6-ubiquitinyl-[ubiquitin]-L-lysine (product: isoform NleL functionally and structurally mimics eukaryotic HECT E3 ligases and catalyzes formation of unanchored polyubiquitin chains using Lys6 and Lys48 linkage. The catalytic cysteine residue forms a thioester intermediate with ubiquitin)
Crystal structure: structure of isoform NleL contains two domains, a beta-helix domain formed by pentapeptide repeats and a bilobed catalytic domain reminiscent of the N- and C-lobe architecture of HECT E3s. The C-lobe adopts a large range of different positions relative to the N-lobe, indicating that the helix linking the two lobes is extremely flexible
Names used: NleL

Maspero, E.; Mari, S.; Valentini, E.; Musacchio, A.; Fish, A.; Pasqualato, S.; Polo S. Structure of the HECT:ubiquitin complex and its role in ubiquitin chain elongation (2011), EMBO Rep., 12, 342-349.
Organisms: Homo sapiens
Protein: NEDD4 (P46934)
Reaction and mechanism: [E2 ubiquitin-conjugating enzyme]-S-ubiquitinyl-L-cysteine + [acceptor protein]-L-lysine = [E2 ubiquitin-conjugating enzyme]-L-cysteine + [acceptor protein]-N6-ubiquitinyl-L-lysine (HECT ligases directly catalyse protein ubiquitination and non-covalently interact with ubiquitin. The ubiquitin bindung surface on the HECT might act to bind a ubiquitin moiety that is already conjugated to a protein substrate, thus promoting polyubiquitination. Mutation in the ubiquitin bindung surface strongly impairs free-chain fdormation and ubiquitination of all substrates tested)
Substrates and products: HECT ligases directly catalyse protein ubiquitination and non-covalently interact with ubiquitin. The ubiquitin bindung surface on the HECT might act to bind a ubiquitin moiety that is already conjugated to a protein substrate, thus promoting polyubiquitination. Mutation in the ubiquitin bindung surface (F707A and Y605A) mutants strongly impairs free-chain formation and ubiquitination of all substrates tested; Nedd4 has a strong preference for building Lys63 ubiquitin-chains on substrates. Mutant F707A has defective chain elongation on substrate or shorter free chains; [HECT-E3-ubiquitin-carrier protein NEDD4]-S-ubiquitin-L-cysteine + [gamma-epithel Na+-channel]-L-lysine -> [HECT-E3-ubiquitin-carrier protein NEDD4]-L-cysteine + [gamma-epithel Na+-channel]-N6-ubiquinyl-L-lysine (His-tagged Ube2D3, in addition the reaction mixture contains purified E1 enzyme and ubiquitin); [ubiquitin-conjugating enzyme E2D3]-S-ubiquitin-L-cysteine + [latent membrane protein 2A LMP2A]-L-lysine -> [ubiquitin-conjugating enzyme E2D3]-L-cysteine + [latent membrane protein 2A LMP2A]-N6-ubiquitinyl-L-lysine (His-tagged Ube2D3, in addition the reaction mixture contains purified E1 enzyme and ubiquitin)
Variants: F707A (Nedd4 mutant, almost abolished HECTNedd4 binding to Lys 63 ubiquitin. Mutant F707A has defective chain elongation on substrate or shorter free chains); Y605A (Nedd4 mutant, almost abolished HECTNedd4 binding to Lys 63 ubiquitin)
pH optimum: 7.6 (assay at)
Temperature optimum: 37 °C (assay at)
Crystal structure: structures of Nedd4 HECT domain, alone (2.5 A) and in complex with ubiquitin (2.7 A), showing new binding modes involving two surfaces on ubiquitin and both subdomains of the HECT N-lobes, suggesting an model for the HECT-t-substrate ubiquitin transfer, in which the growing chain on the substrate is kept close to the catalytic cysteine to promote processivity HECTNedd4 displays the typical HECT fold, composed of two lobes connected by a flexible hinge. The N-lobe consists of two moieties, the large and the smal subdomains. The small domains host the E2-binding site and the large carries the catalytic cysteine
Names used: E3 ligase; E3 ubiquitin-protein ligase NEDD4; HECT ligase; Nedd4; Nedd4 HECT

Kamadurai, H.B.; Qiu, Y.; Deng, A.; Harrison, J.S.; Macdonald, C.; Actis, M.; Rodrigues, P.; Miller, D.J.; Souphron, J.; Lewis, S.M.; Kurinov, I.; Fujii, N.; Hammel, M.; Piper, R.; Kuhlman, B.; Schulman, B.A. Mechanism of ubiquitin ligation and lysine prioritization by a HECT E3 (2013), eLife, 2, e00828.
Organisms: Saccharomyces cerevisiae, Saccharomyces cerevisiae ATCC 204508
Protein: RSP5 (P39940) [Saccharomyces cerevisiae, Saccharomyces cerevisiae ATCC 204508]
Substrates and products: ubiquitin ligases HECT E3 use a two-step mechanism to ligate ubiquitin to target proteins. The second step of ligation is mediated by a distinct catalytic architecture established by both the HECT E3 and its covalently linked ubiquitin. There exist three-way interactions between ubiquitin and the bilobal HECT domain orienting the E3-ubiquitin thioester bond for ligation, and restricting the location of the substrate-binding domain to prioritize targets lysines for ubiquitination; products: (not stated) [Saccharomyces cerevisiae, Saccharomyces cerevisiae ATCC 204508]; [Rsp-ubiquitin-conjugating enzyme UbcH5B]-S-ubiquitin-L-cysteine + [Sna3 cytoplasmic domain]-L-lysine a specific HECT domain architecture may be important for ubiquitin ligation to Sna3 cytoplasmic domain, which involves both the catalytic C-lobe and the distal N-lobe packing differently from the arrangement promoting ubiquitin transfer from E2 enzyme to E3-ubiquitin intermediate; products: [Rsp5-ubiquitin-conjugating enzyme UbcH5B]-L-cysteine + [Sna3 cytoplasmic domain]-N6-ubiquitinyl-L-lysine [Saccharomyces cerevisiae, Saccharomyces cerevisiae ATCC 204508]
Crystal structure: crystal structure of a trapped complex of ubiquitin ligase Rsp5 with ubiquitin and substrate Sna3 cytoplasmic domain as a proxy for the catalytic intermediate. The covalent linkage between ubiquitin and the HECT domain is oriented by ubiquitin interactions with the HECT domain N- and C-lobes that stabilize HECT domain conformation. The HECT domain architecture of the ligase primed for ligation prioritizes potential target lysines by their placement relative to a composite catalytic center for ubiquitination [Saccharomyces cerevisiae]
Names used: RSP5 [Saccharomyces cerevisiae]

Hu, G.; Wang, X.; Saunders, D.; Henderson, M.; Russell, A.; Herring, B.; Zhou, J. Modulation of myocardin function by the ubiquitin E3 ligase UBR5 (2011), J. Biol. Chem., 286, 11800-11809.
Organisms: Mus musculus
Protein: Ubr5 (Q80TP3) (isoform UBR5)
Function: physiological function (ubiquitin ligase UBR5 specifically enhances trans-activation of smooth muscle-specific promoters by the myocardin family of proteins. UBR5 significantly augments the ability of myocardin to induce expression of endogenous smooth muscle cell marker genes independent on its E3 ligase function. Depletion of endogenous UBR5 by small interfering RNA in fibroblast cells attenuates myocardin-induced smooth muscle-specific gene expression, and UBR5 knockdown in smooth muscle cells results in down-regulation of smooth muscle-specific genes. UBR5 can attenuate myocardin protein degradation resulting in increased myocardin protein expression without affecting myocardin mRNA expression. The effects of UBR5 on myocardin requires only the HECT and UBR1 domains of UBR5)
Localisation: nucleus (enzyme UBR5 localizes in the nuclei of smooth muscle cells and forms a complex with myocardin in vivo and in vitro)
Source tissue: smooth muscle
Names used: UBR5

Zanier, K.; Charbonnier, S.; Baltzinger, M.; Nomine, Y.; Altschuh, D.; Trave, G. Kinetic analysis of the interactions of human papillomavirus E6 oncoproteins with the ubiquitin ligase E6AP using surface plasmon resonance (2005), J. Mol. Biol., 349, 401-412.
Organisms: Homo sapiens
Protein: UBE3A (Q05086) (isoform E6AP)
Substrates and products: high-risk human papilloma virus E6 oncoproteins interact with the ubiquitin ligase E6AP and target several cellular proteins, including p53 and proteins of the MAGI family, towards ubiquitin-mediated degradation. E6 oncoproteins from major high-risk human papilloma virus types 16, 18, 33 and 58 bind to a 15-mer peptide containing the LxxphiLsh motif of E6AP, where L indicates conserved leucine residues, phi is a hydrophobic residue, h is an amino acid residue with a side-chain capable of accepting hydrogen bonds, s represents a small amino acid residue and xx is a dipeptide where one of the residues is Asp, Asn, Glu or Gln. The equilibrium dissociation constants are in the low micromolar range. Low-risk human papilloma virus 11 E6 does not interact with E6AP. The two zinc-binding domains of E6 are required for E6AP recognition
Variants: E411Q (slight decrease of affinity to human papilloma virus E6 oncogens); E411Q/E415Q (about 6fold decrease of affinity to human papilloma virus E6 oncogens); E415Q (slight decrease of affinity to human papilloma virus E6 oncogens); E415R (slight decrease of affinity to human papilloma virus E6 oncogens); L409V (about 30fold decrease of affinity to human papilloma virus E6 oncogens characterised by very fast dissociation rates); L412V (moderate decrease of affinity to human papilloma virus E6 oncogens); L413S (about 40fold decrease of affinity to human papilloma virus E6 oncogens characterised by very fast dissociation rates); L413V (moderate decrease of affinity to human papilloma virus E6 oncogens); Q410E (no decrease of affinity to human papilloma virus E6 oncogens)
Application: medicine (high-risk human papilloma virus E6 oncoproteins interact with the ubiquitin ligase E6AP and target several cellular proteins, including p53 and proteins of the MAGI family, towards ubiquitin-mediated degradation. E6 oncoproteins from major high-risk risk human papilloma virus types 16, 18, 33 and 58 bind to a 15-mer peptide containing the LxxphiLsh motif of E6AP, where L indicates conserved leucine residues, phi is a hydrophobic residue, h is an amino acid residue with a side-chain capable of accepting hydrogen bonds, s represents a small amino acid residue and xx is a dipeptide where one of the residues is Asp, Asn, Glu or Gln. The equilibrium dissociation constants are in the low micromolar range. Low-risk risk human papilloma virus 11 E6 does not interact with E6AP. The two zinc-binding domains of E6 are required for E6AP recognition)
Names used: E6AP

Lin, Q.; Wang, J.; Childress, C.; Sudol, M.; Carey, D.; Yang, W. HECT E3 ubiquitin ligase Nedd4-1 ubiquitinates ACK and regulates epidermal growth factor (EGF)-induced degradation of EGF receptor and ACK (2010), Mol. Cell. Biol., 30, 1541-1554.
Organisms: Homo sapiens
Protein: NEDD4 (P46934)
Substrates and products: [Nedd4-1-ubiquitin-conjugating enzyme E2]-S-ubiquitin-L-cysteine + [activated Cdc42-associated tyrosine kinase]-L-lysine -> [Nedd4-1ubiquitin-conjugating enzyme E2]-L-cysteine + [activated Cdc42-associated tyrosine kinase]-N6-ubiquitinyl-L-lysine (activated Cdc42-associated tyrosine kinase is ubiquitinated by HECT E3 ubiquitin ligase Nedd4-1 and degraded along with epidermal growth factor receptor in response to epidermal growth factor stimulation. Activated Cdc42-associated tyrosine kinase interacts with Nedd4-1 through a conserved PPXY WW-binding motif. The WW3 domain in Nedd4-1 is critical for binding to activated Cdc42-associated tyrosine kinase. Deletion of the sterile alpha motif SAM-domain at the N-terminus dramatically reduces the ubiquitination of activated Cdc42-associated tyrosine kinase by Nedd4-1, while deletion of the Uba domain dramatically enhances the ubiquitination. Activated Cdc42-associated tyrosine kinase degradation is processed by lysosomes, not proteasomes); [Nedd4-1-ubiquitin-conjugating enzyme E2]-S-ubiquitin-L-cysteine + [epidermal growth factor receptor]-L-lysine -> [Nedd4-1-ubiquitin-conjugating enzyme E2]-L-cysteine + [epidermal growth factor receptor]-N6-ubiquitinyl-L-lysine (epidermal growth factor receptor and activated Cdc42-associated tyrosine kinase are ubiquitinated by ubiquitin ligase Nedd4-1 in response to epidermal growth factor stimulation)
Function: physiological function (RNA interference knockdown of ubiqitin ligase Nedd4-1 inhibits degradation of both epidermal grwoth factor receptor and activated Cdc42-associated tyrosine kinase, and overexpression of activated Cdc42-associated tyrosine kinase mutants that are deficient in either binding to or ubiquitination by Nedd4-1 blocks epidermal growth factor-induced degradation of epidermal growth factor receptor)
Names used: Nedd4-1

Maspero, E.; Valentini, E.; Mari, S.; Cecatiello, V.; Soffientini, P.; Pasqualato, S.; Polo, S. Structure of a ubiquitin-loaded HECT ligase reveals the molecular basis for catalytic priming (2013), Nat. Struct. Mol. Biol., 20, 696-701.
Organisms: Homo sapiens
Protein: NEDD4 (P46934)
Crystal structure: structure of ubiquitin-loaded human neural precursor cellexpressed developmentally downregulated protein, Nedd4, to 2.51 A resolution. The Nedd4-HECT domain-ubiquitin transitory intermediate provides a structural basis for the proposed sequential addition mechanism. The donor ubiquitin, transferred from the E2, is bound to the Nedd4 C lobe with its C-terminal tail locked in an extended conformation, primed for catalysis. Nedd4-family members are Lys63-specific enzymes whose catalysis is mediated by an essential C-terminal acidic residue
Cloning: expression in Escherichia coli
Names used: Nedd4

Miao, Y.; Zentgraf, U. A HECT E3 ubiquitin ligase negatively regulates Arabidopsis leaf senescence through degradation of the transcription factor WRKY53 (2010), Plant J., 63, 179-188.
Organisms: Arabidopsis thaliana
Protein: UPL5 (Q9SU29) (isoform UPL5)
Substrates and products: isoform UPL5 interacts with transcription factor WRKY53 via its leucine zipper domain; [ubiquitin-conjugating enzyme E2]-S-ubiquitin-L-cysteine + [transcription factor WRKY53]-L-lysine -> [ubiquitin-conjugating enzyme E2D3]-L-cysteine + [transcription factor WRKY53]-N6-ubiquitinyl-L-lysine (UPL5 is able to use the WRKY53 protein as a substrate for polyubiquitination in an in vitro system, and induction of UPL5 expression by an ethanol-inducible system in upl5 plants leads to degradation of the WRKY53 protein)
Function: physiological function (isoform UPL5 T-DNA insertion lines show the same senescence phenotype as transcription factor WRKY53 over-expressers. Over-expression of WRKY53 in the upl5 background enhances the accelerated senescence phenotype of WRKY53 over-expressers)
Expression: down-regulated (UPL5 expression is reduced after hydrogen peroxide treatment); UPL5 is highly expressed in leaf tissue but expression is reduced at bolting when transcription factor WRKY53 protein levels should be high; up-regulated (UPL5 is induced by jasmonic acid treatment)
Names used: UPL5

Li, Y.; Kong, Y.; Zhou, Z.; Chen, H.; Wang, Z.; Hsieh, Y.C.; Zhao, D.; Zhi, X.; Huang, J.; Zhang, J.; Li, H.; Chen, C. The HECTD3 E3 ubiquitin ligase facilitates cancer cell survival by promoting K63-linked polyubiquitination of caspase-8 (2013), Cell Death Dis., 4, e935.
Organisms: Homo sapiens
Protein: HECTD3 (Q5T447)
Substrates and products: S-ubiquitinyl-[E2 ubiquitin-conjugating enzyme]-L-cysteine + [caspase-8]-L-lysine -> [E2 ubiquitin-conjugating enzyme]-L-cysteine + N6-ubiquitinyl-[caspase-8]-L-lysine (product: isoform HECTD3 ubiquitinates caspase-8 with K63-linked polyubiquitin chains that do not target caspase-8 for degradation but decrease the caspase-8 activation)
Function: physiological function (HECTD3 depletion can sensitize cancer cells to extrinsic apoptotic stimuli. HECTD3 inhibits TNF-related apoptosis-inducing ligand-induced caspase-8 cleavage in an E3 ligase activity-dependent manner. Mutation of the caspase-8 ubiquitination site at K215 abolishes the HECTD3 protection from TNF-related apoptosis-inducing ligand-induced cleavage)
Source tissue: HEK-293T cell; MDA-MB-231 cell
Variants: medicine (isoform HECTD3 is frequently overexpressed in breast carcinomas suggesting that caspase-8 ubiquitination by HECTD3 confers cancer cell survival)
Names used: HECTD3

Rossi, M.; Rotblat, B.; Ansell, K.; Amelio, I.; Caraglia, M.; Misso, G.; Bernassola, F.; Cavasotto, C.; Knight, R.; Ciechanover, A.; Melino, G. High throughput screening for inhibitors of the HECT ubiquitin E3 ligase ITCH identifies antidepressant drugs as regulators of autophagy (2014), Cell Death Dis., 5, e935.
Organisms: Homo sapiens
Protein: ITCH (Q96J02)
Inhibitors (-): chlorpromazine minimum inhibitory concentration is 0.3 mM; chlorprothixene minimum inhibitory concentration is 0.3 mM; clomipramine antidepressant drug, specifically blocks isoform ITCH auto-ubiquitylation, as well as p73 ubiquitylation. Treating a panel of breast, prostate and bladder cancer cell lines with clomipramine, or its homologs, leads to reduced cancer cell growth, and synergize with gemcitabine or mitomycin in killing cancer cells by blocking autophagy. Minimum inhibitory concentration is 0.3 mM; norclomipramine minimum inhibitory concentration is 0.3 mM
Application: medicine antidepressant drug clomipramine specifically blocks ITCH auto-ubiquitylation, as well as p73 ubiquitylation. Treating a panel of breast, prostate and bladder cancer cell lines with clomipramine, or its homologs, leads to reduced cancer cell growth, and synergize with gemcitabine or mitomycin in killing cancer cells by blocking autophagy
Names used: Itch

Wang, R.; Kaul, Z.; Ambardekar, C.; Yamamoto, T.G.; Kavdia, K.; Kodali, K.; High, A.A.; Kitagawa, R. HECT-E3 ligase ETC-1 regulates securin and cyclin B1 cytoplasmic abundance to promote timely anaphase during meiosis in C. elegans (2013), Development, 140, 2149-2159.
Organisms: Caenorhabditis elegans
Substrates and products: S-ubiquitinyl-[Ubc-18]-L-cysteine + [IFY-1]-L-lysine -> [Ubc-18]-L-cysteine + N6-ubiquitinyl-[IFY-1]-L-lysine (IFY-1 i.e. anaphase inhibitor securin)
Function: physiological function (HECT-E3 ligase ETC-1 is a regulator of the cytoplasmic anaphase inhibitor securin IFY-1 level. RNAi-mediated depletion of ETC-1 stabilizes IFY-1 and cyclin B1 in post-meiosis I embryos. ETC-1 knockdown in a reduced anaphase promoting complex/cyclosome function background causes an embryonic lethal phenotype. In vitro, ETC-1 ubiquitylates IFY-1 and CYB-1 in the presence of the E2 enzyme UBC-18, which functions in pharyngeal development. UBC-18 plays a distinct role together with ETC-1 in regulating the cytoplasmic level of IFY-1 during meiosis)
Names used: ETC-1; Ube3C

Krsmanovic, T.; Koelling, R. The HECT E3 ubiquitin ligase Rsp5 is important for ubiquitin homeostasis in yeast (2004), FEBS Lett., 577, 215-219.
Organisms: Saccharomyces cerevisiae
Protein: RSP5 (P39940)
Function: physiological function (in a temperature-sensitive mutant strain of isoform Rsp5, ubiquitin is limiting. Reduced synthesis of ubiquitin appears to contribute to ubiquitin depletion. In a wildtype strain upon heat-shock, transient inhibition of general protein synthesis is observed. Wildtype cells quickly recover from this transient arrest, the Rsp5 mutant cells remain arrested)
Names used: RSP5

Nie, J.; Liu, L.; Wu, M.; Xing, G.; He, S.; Yin, Y.; Tian, C.; He, F.; Zhang, L. HECT ubiquitin ligase Smurf1 targets the tumor suppressor ING2 for ubiquitination and degradation (2010), FEBS Lett., 584, 3005-3012.
Organisms: Homo sapiens
Protein: SMURF1 (Q9HCE7)
Substrates and products: S-ubiquitinyl-[E2 ubiquitin-conjugating enzyme]-L-cysteine + [ING2]-L-lysine -> [E2 ubiquitin-conjugating enzyme]-L-cysteine + N6-ubiquitinyl-[ING2]-L-lysine (ING2 i.e. candidate tumor suppressor Inhibitor of Growth 2; product: isoform Smurf1 interacts with and targets ING2 for poly-ubiquitination and proteasomal degradation. The ING2 binding domain in Smurf1 was mapped to the catalytic HECT domain. The C-terminal PHD domain of ING2 is required for Smurf1-mediated degradation)
Names used: Smurf1

Angers, A.; Ramjaun, A.R.; McPherson, P.S. The HECT domain ligase Itch ubiquitinates endophilin and localizes to the trans-Golgi network and endosomal system (2004), J. Biol. Chem., 279, 11471-11479.
Organisms: Homo sapiens
Protein: ITCH (Q96J02)
Substrates and products: S-ubiquitinyl-[UbcH7]-L-cysteine + [endophilin A]-L-lysine -> [UbcH7]-L-cysteine + N6-ubiquitinyl-[endophilin A]-L-lysine (product: isoform Itch ubiquitinates SH3 domain-containing protein endophilin A1 and the SH3/proline-rich domain interaction facilitates this activity. EGF treatment of cells stimulates endophilin A1 ubiquitination)
Localisation: endosome (isoform Itch co-localizes with markers of the endosomal system in a C2 domain-dependent manner and upon EGF stimulation, substrate endophilin A1 translocates to an EGF-positive endosomal compartment where it colocalizes with itch)
Names used: AIP4; Itch

Park, Y.; Yoon, S.K.; Yoon, J.B. The HECT domain of TRIP12 ubiquitinates substrates of the ubiquitin fusion degradation pathway (2009), J. Biol. Chem., 284, 1540-1549.
Organisms: Homo sapiens
Protein: TRIP12 (Q14669)
Substrates and products: S-ubiquitinyl-[UbcH5a]-L-cysteine + [ubiquitin mutant G76V]-L-lysine -> [UbcH5a]-L-cysteine + N6-ubiquitinyl-[mutant G76V]-L-lysine; S-ubiquitinyl-[UbcH5a]-L-cysteine + [ubiquitin-DELTAGG]-L-lysine ubiquitin-DELTAGG i.e. mutant ubiquitin lacking the two C-terminal glycine residues, cannot be conjugated to other proteins; products: [UbcH5a]-L-cysteine + N6-ubiquitinyl-[ubiquitin-DELTAGG]-L-lysine
Function: physiological function isoform TRIP12 catalyzes in vitro ubiquitination of ubiquitin fusion degradation substrates in conjunction with E1, E2, and E4 enzymes. Knockdown of TRIP12 stabilizes artificial ubiquitin fusion degradation substrates and physiological substrate, mutant ubiquitin UBB+1. TRIP12 knockdown reduces UBB+1-induced cell death in human neuroblastoma cells. Complementation of TRIP12 knockdown cells with the TRIP12 HECT domain mostly restores efficient degradation of ubiquitin fusion degradation substrates. The TRIP12 HECT domain directs ubiquitination of ubiquitin fusion degradation substrates in vitro and can be specifically cross-linked to the ubiquitin moiety of the substrates in vivo. A mutant ubiquitin that cannot be conjugated to other proteins is a substrate of the TRIP12 HECT domain both in vivo and in vitro
Names used: TRIP12

Edwin, F.; Anderson, K.; Patel, T.B. HECT domain-containing E3 ubiquitin ligase Nedd4 interacts with and ubiquitinates Sprouty2 (2010), J. Biol. Chem., 285, 255-264.
Organisms: Homo sapiens
Protein: NEDD4 (P46934)
Substrates and products: S-ubiquitinyl-[E2 ubiquitin-conjugating enzyme]-L-cysteine + [Spry2]-L-lysine Spry2 is a regulator of receptor tyrosine kinase signaling in development and disease; products: [E2 ubiquitin-conjugating enzyme]-L-cysteine + N6-ubiquitinyl-[Spry2]-L-lysine isoform Nedd4 polyubiquitinates Spry2 via Lys48 on ubiquitin and decreases its stability. The Spry2/Nedd4 association involves theWW domains of Nedd4 and requires phosphorylation of the Mnk2 kinase sites, Ser112 and Ser121, on Spry2. The phospho-Ser112/121 region on Spry2 that binds WW domains of Nedd4 is a non-canonical WW domain binding region that does not contain Pro residues after phospho-Ser
Function: physiological function silencing of endogenous isoform Nedd4 increases the cellular substrate Spry2 content and attenuates fibroblast growth factor-elicited ERK1/2. Mnk2 kinase silencing decreases Spry2-Nedd4 interactions and also augments the ability of Spry2 to inhibit fibroblast growth factor signaling
Names used: Nedd4